Automatic matches of the figure's words to Homo sapiens gene names (unchecked): ATP12A, PAEP, IFITM1

Caption: The metabolic pathway overview of C. mixtus J3-8 using xylan as substrate deduced from genome data. Abbreviations: G-1,3-bisP: Glycerate-1,3-bisphosphate; 3-PG: 3-phospho-glycerate; 2-PG: 2-phospho-glycerate; PEP: phosphoenolpyruvate. The numbers indicate the C. mixtus J3-8 annotation and highest identity (in the bracket) from GenBank based on the BLASTP, corresponding to the tag (CMXXXX) in .
Paper: Characterization of a xylanase-producing Cellvibrio mixtus strain J3-8 and its genome analysis. Yi-Rui Wu, et al. Sci Rep. 2015;5:10521. PMC4440207, Figure 4
Pathway figure: The metabolic pathway overview of C
